SynGO synapse annotation of Dbnl
Organism: Rattus norvegicus
Type: Gene Ontology causal activity model
Rationale: Fig.9: "Immunogold EM localization of SH3P7 in the stratum radiatum in the CA1 region of the hippocampus" - " Immunogold labelling for SH3P7 in the stratum radiatum within the CA1 region of the hippocampus was located predominantly in the postsynaptic site (Fig.9A). In contrast, presynaptic terminals were almost devoid of SH3P7-IR. As expected, synaptophysin-positive gold particles were observed at the presynaptic site (Fig.9C)." Note: the image is quite difficult to decipher. There are independent reports of pre- and postsynaptic localization in other less resolution papers (see additional literature).. Experimental description: - "Pentobarbital-anaesthetized, 7-week-old, male Wistar rats ..."

Annotated activities:
1. activity of Dbnl [PMID 11595038]
   occurs in: postsynapse (part of glutamatergic synapse (part of hippocampal formation)) [PMID 11595038]

Gene products: Dbnl